Drug: Zinc oxide (JP19/USP)
KEGG drug D01170

Properties
* Formula: ZnO
* Exact mass: 79.9241
* Mol weight: 81.38

Efficacy
* Astringent, Protectant (topical)

Classification
* Therapeutic category of drugs in Japan > 2  Agents affecting individual organs > 26  Epidermides > 264  Analgesics, anti-itchings, astringents, anti-inflammatory agents > 2649  Others
* Classification of Japanese OTC drugs > Agents for integumentary system > 56 Purulent skin remedies
* Classification of Japanese OTC drugs > Agents for integumentary system > 57 Analgesic, antipruritic, astringent, and anti-inflammatory remedies (incl. gel patches)
* Risk category of Japanese OTC drugs > Third-class OTC drugs > Inorganic and organic chemicals > Zinc oxide
* Drugs listed in the Japanese Pharmacopoeia > Chemicals

Comment
* Same as: C12570
* Therapeutic category: 2649
* Product: D01170<JP>
* Product (mixture): D04797<JP> D04798<JP> D04802<JP> D04803<JP> D04857<JP> D04873<JP>

Cross-references
* CAS: 1314-13-2
* PubChem: 7848233
* ChEBI: 36560
* J-GLOBAL: J44.263A
